BMS 180448
Rattus norvegicus, Comparative Toxicogenomics Database, MeSH C084684

Effects on cell and tissue processes:
- BMS 180448 promotes the reaction [cariporide results in increased regulation of heart contraction], in Cardiovascular System (PMID 14585386)
